roquinimex
Homo sapiens, Comparative Toxicogenomics Database, MeSH C045282

Interactions in context:
- CYP3A4 protein results in increased metabolism of roquinimex (PMID 11055268)

Effects on cell and tissue processes:
- [Ketoconazole results in decreased oxidative demethylation] which results in decreased metabolism of roquinimex, in Microsomes, Liver (PMID 11055268)
- [Troleandomycin results in decreased oxidative demethylation] which results in decreased metabolism of roquinimex, in Microsomes, Liver (PMID 11055268)
- [Ketoconazole results in decreased xenobiotic metabolic process] which results in decreased hydroxylation of roquinimex, in Microsomes, Liver (PMID 11055268)
- [Troleandomycin results in decreased xenobiotic metabolic process] which results in decreased hydroxylation of roquinimex, in Microsomes, Liver (PMID 11055268)
